One subsystem of Staphylococcus aureus N315 (BioModels MODEL2007150001), a genome-scale metabolic model of Staphylococcus aureus: 28 reactions and 11 genes.
The model assigns no subsystems; reactions are grouped by the KEGG pathway of their KEGG reaction, so a group may be only a fragment of its pathway.

reaction | equation | compartment | EC | gene rule | PMID
primary_alcohol:NAD+ oxidoreductase | Primary alcohol + NAD+ <=> Aldehyde + NADH + H+ | cytosol | 1.1.1.1, 1.1.1.71 | SA0143 or SA0562 | -
Aldehyde:NAD+ oxidoreductase | Aldehyde + NAD+ + H2O <=> Fatty acid + NADH | cytosol | 1.2.1.3, 1.2.1.5 | SA0162 or SA1736 or SA1924 | -
(S)-3-Hydroxybutanoyl-CoA:NAD+ oxidoreductase | (S)-3-Hydroxybutanoyl-CoA + NAD+ <=> Acetoacetyl-CoA + NADH | cytosol | 1.1.1.35 | SA0224 | -
Acetyl-CoA:acetyl-CoA C-acetyltransferase | 2 Acetyl-CoA <=> CoA + Acetoacetyl-CoA | cytosol | 2.3.1.9, 2.3.1.16 | SA0342 or SA0534 or SA0223 | -
(S)-3-Hydroxyhexadecanoyl-CoA:NAD+ oxidoreductase | (S)-3-Hydroxyhexadecanoyl-CoA + NAD+ <=> 3-Oxopalmitoyl-CoA + NADH | cytosol | 1.1.1.35, 1.1.1.211 | SA0224 | -
myristoyl-CoA:acetylCoA C-myristoyltransferase | Tetradecanoyl-CoA + Acetyl-CoA <=> CoA + 3-Oxopalmitoyl-CoA | cytosol | 2.3.1.16, 2.3.1.155 | SA0223 | -
(S)-3-Hydroxytetradecanoyl-CoA:NAD+ oxidoreductase | (S)-3-Hydroxytetradecanoyl-CoA + NAD+ <=> 3-Oxotetradecanoyl-CoA + NADH | cytosol | 1.1.1.35, 1.1.1.211 | SA0224 | -
Lauroyl-CoA:acetyl-CoA C-acyltransferase | Lauroyl-CoA + Acetyl-CoA <=> CoA + 3-Oxotetradecanoyl-CoA | cytosol | 2.3.1.16 | SA0223 | -
(S)-3-Hydroxydodecanoyl-CoA:NAD+ oxidoreductase | (S)-3-Hydroxydodecanoyl-CoA + NAD+ <=> 3-Oxododecanoyl-CoA + NADH | cytosol | 1.1.1.35, 1.1.1.211 | SA0224 | -
Decanoyl-CoA:acetyl-CoA C-acyltransferase | Decanoyl-CoA + Acetyl-CoA <=> CoA + 3-Oxododecanoyl-CoA | cytosol | 2.3.1.16 | SA0223 | -
(S)-Hydroxydecanoyl-CoA:NAD+ oxidoreductase | (S)-Hydroxydecanoyl-CoA + NAD+ <=> 3-Oxodecanoyl-CoA + NADH | cytosol | 1.1.1.35, 1.1.1.211 | SA0224 | -
Octanoyl-CoA:acetyl-CoA C-acyltransferase | Octanoyl-CoA + Acetyl-CoA <=> CoA + 3-Oxodecanoyl-CoA | cytosol | 2.3.1.16 | SA0223 | -
(S)-Hydroxyoctanoyl-CoA:NAD+ oxidoreductase | (S)-3-Hydroxyoctanoyl-CoA + NAD+ <=> 3-Oxooctanoyl-CoA + NADH | cytosol | 1.1.1.35, 1.1.1.211 | SA0224 | -
Hexanoyl-CoA:acetyl-CoA C-acyltransferase | Hexanoyl-CoA + Acetyl-CoA <=> CoA + 3-Oxooctanoyl-CoA | cytosol | 2.3.1.16 | SA0223 | -
(S)-Hydroxyhexanoyl-CoA:NAD+ oxidoreductase | (S)-Hydroxyhexanoyl-CoA + NAD+ <=> 3-Oxohexanoyl-CoA + NADH | cytosol | 1.1.1.35, 1.1.1.211 | SA0224 | -
Acetyl-CoA:acetyl-CoA C-acetyltransferase | Acetyl-CoA + Butanoyl-CoA <=> CoA + 3-Oxohexanoyl-CoA | cytosol | 2.3.1.9, 2.3.1.16 | SA0342 or SA0534 or SA0223 | -
Butanoyl-CoA:oxygen 2-oxidoreductase | Butanoyl-CoA + FAD <=> FADH2 + Crotonoyl-CoA | cytosol | 1.3.3.6, 1.3.8.1, 1.3.8.7, 1.3.99.- | - | -
Glutaryl-CoA:(acceptor) 2,3-oxidoreductase (decarboxylating) | Glutaryl-CoA + FAD <=> FADH2 + Crotonoyl-CoA + CO2 | cytosol | 1.3.8.6 | SA0225 | -
(S)-3-Hydroxybutanoyl-CoA hydro-lyase | (S)-3-Hydroxybutanoyl-CoA <=> Crotonoyl-CoA + H2O | cytosol | 4.2.1.17 | - | -
Hexanoyl-CoA:(acceptor) 2,3-oxidoreductase | Hexanoyl-CoA + FAD <=> trans-Hex-2-enoyl-CoA + FADH2 | cytosol | 1.3.3.6, 1.3.8.1, 1.3.8.7, 1.3.8.8 | - | -
(S)-Hydroxyhexanoyl-CoA hydro-lyase | (S)-Hydroxyhexanoyl-CoA <=> trans-Hex-2-enoyl-CoA + H2O | cytosol | 4.2.1.17, 4.2.1.74 | - | -
(S)-3-Hydroxydodecanoyl-CoA hydro-lyase | (S)-3-Hydroxydodecanoyl-CoA <=> 2-trans-Dodecenoyl-CoA + H2O | cytosol | 4.2.1.17, 4.2.1.74 | - | -
(S)-3-Hydroxyhexadecanoyl-CoA hydro-lyase | (S)-3-Hydroxyhexadecanoyl-CoA <=> trans-Hexadec-2-enoyl-CoA + H2O | cytosol | 4.2.1.17, 4.2.1.74 | - | -
(S)-3-Hydroxytetradecanoyl-CoA hydro-lyase | (S)-3-Hydroxytetradecanoyl-CoA <=> trans-Tetradec-2-enoyl-CoA + H2O | cytosol | 4.2.1.17, 4.2.1.74 | - | -
(S)-Hydroxydecanoyl-CoA hydro-lyase | (S)-Hydroxydecanoyl-CoA <=> trans-Dec-2-enoyl-CoA + H2O | cytosol | 4.2.1.17, 4.2.1.74 | - | -
(S)-Hydroxyoctanoyl-CoA hydro-lyase | (S)-3-Hydroxyoctanoyl-CoA <=> trans-Oct-2-enoyl-CoA + H2O | cytosol | 4.2.1.17, 4.2.1.74 | - | -
cis,cis-3,6-Dodecadienoyl-CoA delta3-cis-delta2-trans-isomerase | cis,cis-3,6-Dodecadienoyl-CoA <=> trans,cis-Lauro-2,6-dienoyl-CoA | cytosol | 5.3.3.8 | - | -
Palmitate:CoA ligase (AMP-forming) | ATP + Hexadecanoic acid + CoA <=> AMP + Palmitoyl-CoA + Diphosphate | cytosol | 6.2.1.3 | SA0226 | -

Subsystem: Fatty acid degradation